A logical model


Species
- CellDensity_High: levels 0-1
- CellDensity_Low: levels 0-1
- Stiff_ECM: levels 0-1
- ECM: levels 0-1
- GF: levels 0-1
- GF_High: levels 0-1
- RTK: levels 0-1
- Shc: levels 0-1
- Grb2: levels 0-1
- SOS: levels 0-1
- Ras: levels 0-1
- RAF: levels 0-1
- MEK: levels 0-1
- ERK: levels 0-1
- mTORC2: levels 0-1
- PI3K: levels 0-1
- PIP3: levels 0-1
- PDK1: levels 0-1
- AKT_B: levels 0-1
- p110_H: levels 0-1
- PI3K_H: levels 0-1
- AKT_H: levels 0-1
- FoxO3: levels 0-1
- PLCgamma: levels 0-1
- IP3: levels 0-1
- Ca2p: levels 0-1
- Nedd4L: levels 0-1
- FoxO1: levels 0-1
- p21_mRNA: levels 0-1
- TSC2: levels 0-1
- PRAS40: levels 0-1
- DAG: levels 0-1
- Rheb: levels 0-1
- mTORC1: levels 0-1
- S6K: levels 0-1
- eIF4E: levels 0-1
- GSK3: levels 0-1
- Integrin: levels 0-1
- FAK: levels 0-1
- Src: levels 0-1
- Nectin3: levels 0-1
- Necl5: levels 0-1
- SPRY2: levels 0-1
- J_Ecadherin: levels 0-1
- J_bcatenin: levels 0-1
- J_acatenin: levels 0-1
- FocalAdhesions: levels 0-1
- Stress_Fibers: levels 0-1
- YAP: levels 0-1
- TRIO: levels 0-1
- WT1: levels 0-1
- TAZ: levels 0-1
- Ecadherin_mRNA_H: levels 0-1
- ApicalBasal_Pol: levels 0-1
- Mst1_2: levels 0-1
- Lats1_2: levels 0-1
- AMOT: levels 0-1
- miR_29c: levels 0-1
- PTEN_c: levels 0-1
- Merlin: levels 0-1
- IQGAP1_LeadingE: levels 0-1
- Horizontal_Pol: levels 0-1
- Rac1: levels 0-1
- PAK1: levels 0-1
- Fast_Migration: levels 0-1
- IKKa: levels 0-1
- NfkB: levels 0-1
- c_Myb: levels 0-1
- N_bcatenin: levels 0-1
- SNAI1: levels 0-1
- LEF1: levels 0-1
- SNAI2: levels 0-1
- Twist: levels 0-1
- miR_34: levels 0-1
- miR_200: levels 0-1
- ZEB1_H: levels 0-1
- ZEB1: levels 0-1
- N_bcatenin_H: levels 0-1
- Ecadherin_mRNA: levels 0-1
- b_catenin_TCF4: levels 0-1
- p21: levels 0-1
- pRB: levels 0-1
- p27Kip1: levels 0-1
- Myc: levels 0-1
- CyclinD1: levels 0-1
- E2F1: levels 0-1
- CyclinE: levels 0-1
- ORC: levels 0-1
- Cdc6: levels 0-1
- Cdt1: levels 0-1
- Pre_RC: levels 0-1
- geminin: levels 0-1
- CyclinA_mRNA: levels 0-1
- Emi1: levels 0-1
- FoxM1: levels 0-1
- Cdc25A: levels 0-1
- Wee1: levels 0-1
- Cdc25B: levels 0-1
- Plk1: levels 0-1
- CyclinA: levels 0-1
- Cdc25C: levels 0-1
- CyclinB: levels 0-1
- UbcH10: levels 0-1
- Cdk1: levels 0-1
- pAPC: levels 0-1
- Cdc20: levels 0-1
- Cdh1: levels 0-1
- Replication: levels 0-1
- ATR: levels 0-1
- CHK1: levels 0-1
- f4N_DNA: levels 0-1
- Mad2: levels 0-1
- U_Kinetochores: levels 0-1
- A_Kinetochores: levels 0-1
- Plk1_H: levels 0-1
- Ect2: levels 0-1
- Cytokinesis: levels 0-1
- Trail: levels 0-1
- DR4_5: levels 0-1
- Casp8: levels 0-1
- Casp2: levels 0-1
- MCL_1: levels 0-1
- BCLXL: levels 0-1
- BCL2: levels 0-1
- BAD: levels 0-1
- BIK: levels 0-1
- BIM: levels 0-1
- BID: levels 0-1
- BAK: levels 0-1
- BAX: levels 0-1
- Cyto_C: levels 0-1
- SMAC: levels 0-1
- IAPs: levels 0-1
- Casp9: levels 0-1
- Casp3: levels 0-1
- CAD: levels 0-1

Logical rules
- CellDensity_High: level 1 if CellDensity_High = 1; otherwise 0
   inputs: CellDensity_High (activates)
- CellDensity_Low: level 1 if CellDensity_High = 0 and CellDensity_Low = 1 or CellDensity_High = 1; otherwise 0
   inputs: CellDensity_High (activates), CellDensity_Low (activates)
- Stiff_ECM: level 1 if Stiff_ECM = 1; otherwise 0
   inputs: Stiff_ECM (activates)
- ECM: level 1 if Stiff_ECM = 0 and ECM = 1 or Stiff_ECM = 1; otherwise 0
   inputs: Stiff_ECM (activates), ECM (activates)
- GF: level 1 if GF = 0 and GF_High = 1 or GF = 1; otherwise 0
   inputs: GF (activates), GF_High (activates)
- GF_High: level 1 if GF_High = 1; otherwise 0
   inputs: GF_High (activates)
- RTK: level 1 if GF = 0 and GF_High = 1 and CAD = 0 or GF = 1 and CAD = 0; otherwise 0
   inputs: GF (activates), GF_High (activates), CAD (inhibits)
- Shc: level 1 if GF_High = 1 and RTK = 1 and FAK = 0 and Src = 1 or GF_High = 1 and RTK = 1 and FAK = 1; otherwise 0
   inputs: GF_High (activates), RTK (activates), FAK (activates), Src (activates)
- Grb2: level 1 if RTK = 1 and Shc = 1; otherwise 0
   inputs: RTK (activates), Shc (activates)
- SOS: level 1 if Grb2 = 1; otherwise 0
   inputs: Grb2 (activates)
- Ras: level 1 if Grb2 = 1 and SOS = 1 and Src = 1 and Merlin = 0 or Grb2 = 1 and SOS = 1 and Src = 1 and Merlin = 1 and IQGAP1_LeadingE = 0 and N_bcatenin_H = 1 or Grb2 = 1 and SOS = 1 and Src = 1 and Merlin = 1 and IQGAP1_LeadingE = 1; otherwise 0
   inputs: Grb2 (activates), SOS (activates), Src (activates), Merlin (inhibits), IQGAP1_LeadingE (activates), N_bcatenin_H (activates)
- RAF: level 1 if Ras = 1 and SPRY2 = 0 and Casp3 = 0; otherwise 0
   inputs: Ras (activates), SPRY2 (inhibits), Casp3 (inhibits)
- MEK: level 1 if RAF = 1; otherwise 0
   inputs: RAF (activates)
- ERK: level 1 if MEK = 1 and FocalAdhesions = 0 and N_bcatenin_H = 1 and BIK = 0 or MEK = 1 and FocalAdhesions = 1 and BIK = 0; otherwise 0
   inputs: MEK (activates), FocalAdhesions (activates), N_bcatenin_H (activates), BIK (inhibits)
- mTORC2: level 1 if PIP3 = 0 and S6K = 0 or PIP3 = 1; otherwise 0
   inputs: PIP3 (activates), S6K (inhibits)
- PI3K: level 1 if RTK = 0 and Ras = 1 and FAK = 0 and Src = 1 or RTK = 0 and Ras = 1 and FAK = 1 or RTK = 1 and FAK = 0 and Src = 1 or RTK = 1 and FAK = 1; otherwise 0
   inputs: RTK (activates), Ras (activates), FAK (activates), Src (activates)
- PIP3: level 1 if PI3K = 0 and PI3K_H = 1 or PI3K = 1; otherwise 0
   inputs: PI3K (activates), PI3K_H (activates)
- PDK1: level 1 if PI3K = 1 and PIP3 = 1; otherwise 0
   inputs: PI3K (activates), PIP3 (activates)
- AKT_B: level 1 if mTORC2 = 0 and PIP3 = 1 and PDK1 = 1 and Casp3 = 0 or mTORC2 = 1 and PIP3 = 1 and Casp3 = 0; otherwise 0
   inputs: mTORC2 (activates), PIP3 (activates), PDK1 (activates), Casp3 (inhibits)
- p110_H: level 1 if p110_H = 0 and FoxO3 = 1 and Nedd4L = 0 and YAP = 1 or p110_H = 1 and FoxO3 = 0 and Nedd4L = 0 and YAP = 1 or p110_H = 1 and FoxO3 = 1 and YAP = 1; otherwise 0
   inputs: p110_H (activates), FoxO3 (activates), Nedd4L (inhibits), YAP (activates)
- PI3K_H: level 1 if RTK = 1 and Ras = 1 and PI3K = 1 and p110_H = 1 and PTEN_c = 0; otherwise 0
   inputs: RTK (activates), Ras (activates), PI3K (activates), p110_H (activates), PTEN_c (inhibits)
- AKT_H: level 1 if Ras = 0 and mTORC2 = 1 and PIP3 = 1 and PDK1 = 1 and AKT_B = 1 and p110_H = 1 and PI3K_H = 1 and PAK1 = 1 or Ras = 1 and mTORC2 = 1 and PIP3 = 1 and PDK1 = 1 and AKT_B = 1 and p110_H = 1 and PI3K_H = 1; otherwise 0
   inputs: Ras (activates), mTORC2 (activates), PIP3 (activates), PDK1 (activates), AKT_B (activates), p110_H (activates), PI3K_H (activates), PAK1 (activates)
- FoxO3: level 1 if ERK = 0 and AKT_B = 0 and AKT_H = 0 or ERK = 0 and AKT_B = 0 and AKT_H = 1 and Plk1 = 0 and Plk1_H = 0 or ERK = 0 and AKT_B = 1 and AKT_H = 0 or ERK = 1 and AKT_H = 0 and Plk1 = 0 or ERK = 1 and AKT_H = 0 and Plk1 = 1 and Plk1_H = 0; otherwise 0
   inputs: ERK (inhibits), AKT_B (inhibits), AKT_H (inhibits), Plk1 (inhibits), Plk1_H (inhibits)
- PLCgamma: level 1 if GF_High = 1 and RTK = 1 and Grb2 = 1 and PIP3 = 1 and p110_H = 1 and PI3K_H = 1; otherwise 0
   inputs: GF_High (activates), RTK (activates), Grb2 (activates), PIP3 (activates), p110_H (activates), PI3K_H (activates)
- IP3: level 1 if PLCgamma = 1; otherwise 0
   inputs: PLCgamma (activates)
- Ca2p: level 1 if IP3 = 1; otherwise 0
   inputs: IP3 (activates)
- Nedd4L: level 1 if IP3 = 1 and Ca2p = 1; otherwise 0
   inputs: IP3 (activates), Ca2p (activates)
- FoxO1: level 1 if AKT_H = 0 and Plk1 = 0; otherwise 0
   inputs: AKT_H (inhibits), Plk1 (inhibits)
- p21_mRNA: level 1 if FoxO3 = 0 and FoxO1 = 1 and ZEB1_H = 0 and Myc = 0 or FoxO3 = 1 and FoxO1 = 0 and ZEB1_H = 0 and Myc = 0 or FoxO3 = 1 and FoxO1 = 1 and ZEB1_H = 0; otherwise 0
   inputs: FoxO3 (activates), FoxO1 (activates), ZEB1_H (inhibits), Myc (inhibits)
- TSC2: level 1 if ERK = 0 and AKT_B = 0 or ERK = 0 and AKT_B = 1 and AKT_H = 0 or ERK = 1 and AKT_H = 0; otherwise 0
   inputs: ERK (inhibits), AKT_B (inhibits), AKT_H (inhibits)
- PRAS40: level 1 if AKT_B = 0 and AKT_H = 0 or AKT_B = 1 and AKT_H = 0 and mTORC1 = 0; otherwise 0
   inputs: AKT_B (inhibits), AKT_H (inhibits), mTORC1 (inhibits)
- DAG: level 1 if PLCgamma = 1; otherwise 0
   inputs: PLCgamma (activates)
- Rheb: level 1 if TSC2 = 0 and DAG = 1; otherwise 0
   inputs: TSC2 (inhibits), DAG (activates)
- mTORC1: level 1 if PRAS40 = 0 and Rheb = 0 and GSK3 = 0 and E2F1 = 1 and Casp3 = 0 or PRAS40 = 0 and Rheb = 0 and GSK3 = 1 and E2F1 = 0 and CyclinB = 1 and Cdk1 = 1 and Casp3 = 0 or PRAS40 = 0 and Rheb = 0 and GSK3 = 1 and E2F1 = 1 and Casp3 = 0 or PRAS40 = 0 and Rheb = 1 and GSK3 = 0 and Merlin = 0 and Casp3 = 0 or PRAS40 = 0 and Rheb = 1 and GSK3 = 0 and Merlin = 1 and E2F1 = 1 and Casp3 = 0 or PRAS40 = 0 and Rheb = 1 and GSK3 = 1 and Merlin = 0 and Casp3 = 0 or PRAS40 = 0 and Rheb = 1 and GSK3 = 1 and Merlin = 1 and E2F1 = 0 and CyclinB = 1 and Cdk1 = 1 and Casp3 = 0 or PRAS40 = 0 and Rheb = 1 and GSK3 = 1 and Merlin = 1 and E2F1 = 1 and Casp3 = 0 or PRAS40 = 1 and GSK3 = 0 and E2F1 = 1 and Casp3 = 0 or PRAS40 = 1 and GSK3 = 1 and E2F1 = 0 and CyclinB = 1 and Cdk1 = 1 and Casp3 = 0 or PRAS40 = 1 and GSK3 = 1 and E2F1 = 1 and Casp3 = 0; otherwise 0
   inputs: PRAS40 (inhibits), Rheb (activates), GSK3 (activates), Merlin (inhibits), E2F1 (activates), CyclinB (activates), Cdk1 (activates), Casp3 (inhibits)
- S6K: level 1 if mTORC1 = 1 and Casp3 = 0; otherwise 0
   inputs: mTORC1 (activates), Casp3 (inhibits)
- eIF4E: level 1 if mTORC1 = 1 and Casp3 = 0; otherwise 0
   inputs: mTORC1 (activates), Casp3 (inhibits)
- GSK3: level 1 if ERK = 0 and AKT_H = 0 or ERK = 1 and AKT_H = 0 and S6K = 0; otherwise 0
   inputs: ERK (inhibits), AKT_H (inhibits), S6K (inhibits)
- Integrin: level 1 if ECM = 1; otherwise 0
   inputs: ECM (activates)
- FAK: level 1 if Integrin = 1 and CyclinB = 0 and Casp3 = 0 or Integrin = 1 and CyclinB = 1 and Cdk1 = 0 and Casp3 = 0; otherwise 0
   inputs: Integrin (activates), CyclinB (inhibits), Cdk1 (inhibits), Casp3 (inhibits)
- Src: level 1 if RTK = 0 and Integrin = 0 and CyclinB = 1 and Cdk1 = 1 or RTK = 0 and Integrin = 1 and FAK = 0 and CyclinB = 1 and Cdk1 = 1 or RTK = 0 and Integrin = 1 and FAK = 1 or RTK = 1 and Integrin = 0 and CyclinB = 1 and Cdk1 = 1 or RTK = 1 and Integrin = 1; otherwise 0
   inputs: RTK (activates), Integrin (activates), FAK (activates), CyclinB (activates), Cdk1 (activates)
- Nectin3: level 1 if CellDensity_High = 0 and CellDensity_Low = 1 or CellDensity_High = 1; otherwise 0
   inputs: CellDensity_High (activates), CellDensity_Low (activates)
- Necl5: level 1 if CellDensity_High = 0 or CellDensity_High = 1 and Nectin3 = 0 or CellDensity_High = 1 and Nectin3 = 1 and FocalAdhesions = 1; otherwise 0
   inputs: CellDensity_High (inhibits), Nectin3 (inhibits), FocalAdhesions (activates)
- SPRY2: level 1 if RTK = 1 and Src = 1 and Necl5 = 0; otherwise 0
   inputs: RTK (activates), Src (activates), Necl5 (inhibits)
- J_Ecadherin: level 1 if Nectin3 = 1 and Ecadherin_mRNA_H = 0 and Ecadherin_mRNA = 1 and Casp3 = 0 or Nectin3 = 1 and Ecadherin_mRNA_H = 1 and Casp3 = 0; otherwise 0
   inputs: Nectin3 (activates), Ecadherin_mRNA_H (activates), Ecadherin_mRNA (activates), Casp3 (inhibits)
- J_bcatenin: level 1 if J_Ecadherin = 1 and Casp3 = 0; otherwise 0
   inputs: J_Ecadherin (activates), Casp3 (inhibits)
- J_acatenin: level 1 if J_bcatenin = 1; otherwise 0
   inputs: J_bcatenin (activates)
- FocalAdhesions: level 1 if Stiff_ECM = 0 and ECM = 1 and Integrin = 1 and FAK = 1 and YAP = 1 and IQGAP1_LeadingE = 1 and Rac1 = 1 or Stiff_ECM = 1 and ECM = 1 and Integrin = 1 and FAK = 1; otherwise 0
   inputs: Stiff_ECM (activates), ECM (activates), Integrin (activates), FAK (activates), YAP (activates), IQGAP1_LeadingE (activates), Rac1 (activates)
- Stress_Fibers: level 1 if CellDensity_High = 0 and Stiff_ECM = 1 and FocalAdhesions = 1; otherwise 0
   inputs: CellDensity_High (inhibits), Stiff_ECM (activates), FocalAdhesions (activates)
- YAP: level 1 if J_acatenin = 0 and FocalAdhesions = 1 and Stress_Fibers = 1 or J_acatenin = 1 and FocalAdhesions = 1 and Stress_Fibers = 1 and ApicalBasal_Pol = 0 or J_acatenin = 1 and FocalAdhesions = 1 and Stress_Fibers = 1 and ApicalBasal_Pol = 1 and Lats1_2 = 0 or J_acatenin = 1 and FocalAdhesions = 1 and Stress_Fibers = 1 and ApicalBasal_Pol = 1 and Lats1_2 = 1 and AMOT = 0 or J_acatenin = 1 and FocalAdhesions = 1 and Stress_Fibers = 1 and ApicalBasal_Pol = 1 and Lats1_2 = 1 and AMOT = 1 and Merlin = 0; otherwise 0
   inputs: J_acatenin (inhibits), FocalAdhesions (activates), Stress_Fibers (activates), ApicalBasal_Pol (inhibits), Lats1_2 (inhibits), AMOT (inhibits), Merlin (inhibits)
- TRIO: level 1 if YAP = 1; otherwise 0
   inputs: YAP (activates)
- WT1: level 1 if YAP = 1; otherwise 0
   inputs: YAP (activates)
- TAZ: level 1 if J_acatenin = 0 and Stress_Fibers = 1 or J_acatenin = 1 and Stress_Fibers = 1 and ApicalBasal_Pol = 0 or J_acatenin = 1 and Stress_Fibers = 1 and ApicalBasal_Pol = 1 and Lats1_2 = 0 or J_acatenin = 1 and Stress_Fibers = 1 and ApicalBasal_Pol = 1 and Lats1_2 = 1 and AMOT = 0 or J_acatenin = 1 and Stress_Fibers = 1 and ApicalBasal_Pol = 1 and Lats1_2 = 1 and AMOT = 1 and Merlin = 0; otherwise 0
   inputs: J_acatenin (inhibits), Stress_Fibers (activates), ApicalBasal_Pol (inhibits), Lats1_2 (inhibits), AMOT (inhibits), Merlin (inhibits)
- Ecadherin_mRNA_H: level 1 if YAP = 0 and Ecadherin_mRNA = 1 or YAP = 1 and WT1 = 0 and Ecadherin_mRNA = 1; otherwise 0
   inputs: YAP (inhibits), WT1 (inhibits), Ecadherin_mRNA (activates)
- ApicalBasal_Pol: level 1 if CellDensity_High = 1 and ECM = 1 and Nectin3 = 1 and J_Ecadherin = 1 and J_bcatenin = 1 and J_acatenin = 1 and Ecadherin_mRNA_H = 0 and Horizontal_Pol = 0 or CellDensity_High = 1 and ECM = 1 and Nectin3 = 1 and J_Ecadherin = 1 and J_bcatenin = 1 and J_acatenin = 1 and Ecadherin_mRNA_H = 1; otherwise 0
   inputs: CellDensity_High (activates), ECM (activates), Nectin3 (activates), J_Ecadherin (activates), J_bcatenin (activates), J_acatenin (activates), Ecadherin_mRNA_H (activates), Horizontal_Pol (inhibits)
- Mst1_2: level 1 if ApicalBasal_Pol = 1; otherwise 0
   inputs: ApicalBasal_Pol (activates)
- Lats1_2: level 1 if Mst1_2 = 1 and Merlin = 1; otherwise 0
   inputs: Mst1_2 (activates), Merlin (activates)
- AMOT: level 1 if Lats1_2 = 1 and Merlin = 1; otherwise 0
   inputs: Lats1_2 (activates), Merlin (activates)
- miR_29c: level 1 if YAP = 1; otherwise 0
   inputs: YAP (activates)
- PTEN_c: level 1 if ERK = 0 and S6K = 0 and GSK3 = 0 and miR_29c = 0 or ERK = 0 and S6K = 1 and miR_29c = 0 or ERK = 1 and S6K = 1 and GSK3 = 0 and miR_29c = 0; otherwise 0
   inputs: ERK (inhibits), S6K (activates), GSK3 (inhibits), miR_29c (inhibits)
- Merlin: level 1 if AKT_H = 0 and J_bcatenin = 1 and J_acatenin = 1 and PAK1 = 0; otherwise 0
   inputs: AKT_H (inhibits), J_bcatenin (activates), J_acatenin (activates), PAK1 (inhibits)
- IQGAP1_LeadingE: level 1 if CellDensity_High = 0 and Grb2 = 0 and FocalAdhesions = 1 and Horizontal_Pol = 0 and Rac1 = 1 or CellDensity_High = 0 and Grb2 = 0 and FocalAdhesions = 1 and Horizontal_Pol = 1 or CellDensity_High = 0 and Grb2 = 1 and FocalAdhesions = 1; otherwise 0
   inputs: CellDensity_High (inhibits), Grb2 (activates), FocalAdhesions (activates), Horizontal_Pol (activates), Rac1 (activates)
- Horizontal_Pol: level 1 if ECM = 1 and FAK = 1 and FocalAdhesions = 1 and TAZ = 1 and ApicalBasal_Pol = 0 and IQGAP1_LeadingE = 1; otherwise 0
   inputs: ECM (activates), FAK (activates), FocalAdhesions (activates), TAZ (activates), ApicalBasal_Pol (inhibits), IQGAP1_LeadingE (activates)
- Rac1: level 1 if Stiff_ECM = 0 and Nectin3 = 0 and Necl5 = 1 and FocalAdhesions = 1 and TRIO = 1 and Horizontal_Pol = 1 and miR_34 = 0 and Casp3 = 0 or Stiff_ECM = 0 and Nectin3 = 0 and Necl5 = 1 and FocalAdhesions = 1 and TRIO = 1 and Horizontal_Pol = 1 and miR_34 = 1 and miR_200 = 0 and Casp3 = 0 or Stiff_ECM = 0 and Nectin3 = 1 and Necl5 = 1 and J_Ecadherin = 0 and FocalAdhesions = 1 and TRIO = 1 and Horizontal_Pol = 1 and miR_34 = 0 and Casp3 = 0 or Stiff_ECM = 0 and Nectin3 = 1 and Necl5 = 1 and J_Ecadherin = 0 and FocalAdhesions = 1 and TRIO = 1 and Horizontal_Pol = 1 and miR_34 = 1 and miR_200 = 0 and Casp3 = 0 or Stiff_ECM = 0 and Nectin3 = 1 and Necl5 = 1 and J_Ecadherin = 1 and FocalAdhesions = 1 and TRIO = 1 and Merlin = 0 and Horizontal_Pol = 1 and miR_34 = 0 and Casp3 = 0 or Stiff_ECM = 0 and Nectin3 = 1 and Necl5 = 1 and J_Ecadherin = 1 and FocalAdhesions = 1 and TRIO = 1 and Merlin = 0 and Horizontal_Pol = 1 and miR_34 = 1 and miR_200 = 0 and Casp3 = 0 or Stiff_ECM = 1 and Necl5 = 1 and FocalAdhesions = 1 and TRIO = 1 and Horizontal_Pol = 1 and Casp3 = 0; otherwise 0
   inputs: Stiff_ECM (activates), Nectin3 (inhibits), Necl5 (activates), J_Ecadherin (inhibits), FocalAdhesions (activates), TRIO (activates), Merlin (inhibits), Horizontal_Pol (activates), miR_34 (inhibits), miR_200 (inhibits), Casp3 (inhibits)
- PAK1: level 1 if Rac1 = 1; otherwise 0
   inputs: Rac1 (activates)
- Fast_Migration: level 1 if FocalAdhesions = 1 and Stress_Fibers = 1 and Horizontal_Pol = 1 and PAK1 = 1; otherwise 0
   inputs: FocalAdhesions (activates), Stress_Fibers (activates), Horizontal_Pol (activates), PAK1 (activates)
- IKKa: level 1 if AKT_H = 1; otherwise 0
   inputs: AKT_H (activates)
- NfkB: level 1 if PAK1 = 0 and IKKa = 1 or PAK1 = 1; otherwise 0
   inputs: PAK1 (activates), IKKa (activates)
- c_Myb: level 1 if NfkB = 0 and E2F1 = 1 or NfkB = 1; otherwise 0
   inputs: NfkB (activates), E2F1 (activates)
- N_bcatenin: level 1 if GSK3 = 0 and Casp3 = 0 or GSK3 = 1 and ApicalBasal_Pol = 0 and Casp3 = 0; otherwise 0
   inputs: GSK3 (inhibits), ApicalBasal_Pol (inhibits), Casp3 (inhibits)
- SNAI1: level 1 if GSK3 = 0 and PAK1 = 0 and NfkB = 0 and miR_34 = 0 and ZEB1_H = 1 and ZEB1 = 1 or GSK3 = 0 and PAK1 = 0 and NfkB = 1 and ZEB1_H = 0 and ZEB1 = 1 or GSK3 = 0 and PAK1 = 0 and NfkB = 1 and ZEB1_H = 1 or GSK3 = 0 and PAK1 = 1 or GSK3 = 1 and PAK1 = 0 and NfkB = 1 and miR_34 = 0 and ZEB1_H = 0 and ZEB1 = 1 or GSK3 = 1 and PAK1 = 0 and NfkB = 1 and miR_34 = 0 and ZEB1_H = 1 or GSK3 = 1 and PAK1 = 0 and NfkB = 1 and miR_34 = 1 and ZEB1_H = 1 and ZEB1 = 1 or GSK3 = 1 and PAK1 = 1 and NfkB = 0 and miR_34 = 0 and ZEB1_H = 0 and ZEB1 = 1 or GSK3 = 1 and PAK1 = 1 and NfkB = 0 and miR_34 = 0 and ZEB1_H = 1 or GSK3 = 1 and PAK1 = 1 and NfkB = 0 and miR_34 = 1 and ZEB1_H = 1 and ZEB1 = 1 or GSK3 = 1 and PAK1 = 1 and NfkB = 1; otherwise 0
   inputs: GSK3 (inhibits), PAK1 (activates), NfkB (activates), miR_34 (inhibits), ZEB1_H (activates), ZEB1 (activates)
- LEF1: level 1 if NfkB = 0 and miR_200 = 0 and ZEB1_H = 0 and ZEB1 = 1 or NfkB = 0 and miR_200 = 0 and ZEB1_H = 1 or NfkB = 0 and miR_200 = 1 and ZEB1_H = 1 or NfkB = 1; otherwise 0
   inputs: NfkB (activates), miR_200 (inhibits), ZEB1_H (activates), ZEB1 (activates)
- SNAI2: level 1 if N_bcatenin = 0 and LEF1 = 0 and SNAI2 = 1 and Twist = 1 or N_bcatenin = 0 and LEF1 = 1 and SNAI2 = 0 and Twist = 1 and N_bcatenin_H = 1 or N_bcatenin = 0 and LEF1 = 1 and SNAI2 = 1 and Twist = 1 or N_bcatenin = 1 and Twist = 1; otherwise 0
   inputs: N_bcatenin (activates), LEF1 (activates), SNAI2 (activates), Twist (activates), N_bcatenin_H (activates)
- Twist: level 1 if NfkB = 0 and SNAI1 = 1 and miR_34 = 0 and Casp3 = 0 or NfkB = 1 and SNAI1 = 1 and Casp3 = 0; otherwise 0
   inputs: NfkB (activates), SNAI1 (activates), miR_34 (inhibits), Casp3 (inhibits)
- miR_34: level 1 if SNAI1 = 0 or SNAI1 = 1 and ZEB1_H = 0 and ZEB1 = 0; otherwise 0
   inputs: SNAI1 (inhibits), ZEB1_H (inhibits), ZEB1 (inhibits)
- miR_200: level 1 if c_Myb = 0 and SNAI1 = 0 or c_Myb = 0 and SNAI1 = 1 and Twist = 0 or c_Myb = 0 and SNAI1 = 1 and Twist = 1 and miR_200 = 0 and ZEB1_H = 0 and ZEB1 = 0 or c_Myb = 0 and SNAI1 = 1 and Twist = 1 and miR_200 = 0 and ZEB1_H = 0 and ZEB1 = 1 and p21 = 1 or c_Myb = 0 and SNAI1 = 1 and Twist = 1 and miR_200 = 0 and ZEB1_H = 1 and p21 = 1 or c_Myb = 0 and SNAI1 = 1 and Twist = 1 and miR_200 = 1 and ZEB1_H = 0 or c_Myb = 0 and SNAI1 = 1 and Twist = 1 and miR_200 = 1 and ZEB1_H = 1 and p21 = 1 or c_Myb = 1 and SNAI1 = 0 or c_Myb = 1 and SNAI1 = 1 and Twist = 0 or c_Myb = 1 and SNAI1 = 1 and Twist = 1 and ZEB1_H = 0 or c_Myb = 1 and SNAI1 = 1 and Twist = 1 and ZEB1_H = 1 and p21 = 1; otherwise 0
   inputs: c_Myb (activates), SNAI1 (inhibits), Twist (inhibits), miR_200 (activates), ZEB1_H (inhibits), ZEB1 (inhibits), p21 (activates)
- ZEB1_H: level 1 if LEF1 = 1 and SNAI2 = 0 and miR_200 = 0 and ZEB1 = 1 and N_bcatenin_H = 1 or LEF1 = 1 and SNAI2 = 1 and ZEB1 = 1 and N_bcatenin_H = 1; otherwise 0
   inputs: LEF1 (activates), SNAI2 (activates), miR_200 (inhibits), ZEB1 (activates), N_bcatenin_H (activates)
- ZEB1: level 1 if SNAI2 = 0 and miR_200 = 0 and b_catenin_TCF4 = 1 or SNAI2 = 1; otherwise 0
   inputs: SNAI2 (activates), miR_200 (inhibits), b_catenin_TCF4 (activates)
- N_bcatenin_H: level 1 if GSK3 = 0 and J_acatenin = 0 and N_bcatenin = 1 and miR_34 = 0 or GSK3 = 1 and J_acatenin = 0 and N_bcatenin = 1 and miR_34 = 0 and miR_200 = 0 and CyclinE = 0 and CyclinA = 0; otherwise 0
   inputs: GSK3 (inhibits), J_acatenin (inhibits), N_bcatenin (activates), miR_34 (inhibits), miR_200 (inhibits), CyclinE (inhibits), CyclinA (inhibits)
- Ecadherin_mRNA: level 1 if SNAI1 = 0 or SNAI1 = 1 and SNAI2 = 0 or SNAI1 = 1 and SNAI2 = 1 and Twist = 0 or SNAI1 = 1 and SNAI2 = 1 and Twist = 1 and ZEB1_H = 0 or SNAI1 = 1 and SNAI2 = 1 and Twist = 1 and ZEB1_H = 1 and ZEB1 = 0; otherwise 0
   inputs: SNAI1 (inhibits), SNAI2 (inhibits), Twist (inhibits), ZEB1_H (inhibits), ZEB1 (inhibits)
- b_catenin_TCF4: level 1 if SNAI1 = 1 and SNAI2 = 1 and N_bcatenin_H = 1; otherwise 0
   inputs: SNAI1 (activates), SNAI2 (activates), N_bcatenin_H (activates)
- p21: level 1 if p21_mRNA = 1 and CyclinE = 0 and Casp3 = 0; otherwise 0
   inputs: p21_mRNA (activates), CyclinE (inhibits), Casp3 (inhibits)
- pRB: level 1 if p27Kip1 = 0 and CyclinD1 = 0 and CyclinE = 0 and CyclinA = 0 and Casp3 = 0 or p27Kip1 = 1 and CyclinD1 = 0 and CyclinA = 0 and Casp3 = 0; otherwise 0
   inputs: p27Kip1 (activates), CyclinD1 (inhibits), CyclinE (inhibits), CyclinA (inhibits), Casp3 (inhibits)
- p27Kip1: level 1 if FoxO3 = 0 and FoxO1 = 0 and Necl5 = 0 and CyclinD1 = 0 and CyclinA = 0 and CyclinB = 0 and Casp3 = 0 or FoxO3 = 0 and FoxO1 = 0 and Necl5 = 0 and CyclinD1 = 0 and CyclinA = 0 and CyclinB = 1 and Cdk1 = 0 and Casp3 = 0 or FoxO3 = 0 and FoxO1 = 0 and Necl5 = 1 and CyclinD1 = 0 and CyclinE = 0 and CyclinA = 0 and CyclinB = 0 and Casp3 = 0 or FoxO3 = 0 and FoxO1 = 0 and Necl5 = 1 and CyclinD1 = 0 and CyclinE = 0 and CyclinA = 0 and CyclinB = 1 and Cdk1 = 0 and Casp3 = 0 or FoxO3 = 0 and FoxO1 = 1 and Necl5 = 0 and CyclinD1 = 0 and CyclinE = 0 and CyclinB = 0 and Casp3 = 0 or FoxO3 = 0 and FoxO1 = 1 and Necl5 = 0 and CyclinD1 = 0 and CyclinE = 0 and CyclinB = 1 and Cdk1 = 0 and Casp3 = 0 or FoxO3 = 0 and FoxO1 = 1 and Necl5 = 0 and CyclinD1 = 0 and CyclinE = 1 and CyclinA = 0 and CyclinB = 0 and Casp3 = 0 or FoxO3 = 0 and FoxO1 = 1 and Necl5 = 0 and CyclinD1 = 0 and CyclinE = 1 and CyclinA = 0 and CyclinB = 1 and Cdk1 = 0 and Casp3 = 0 or FoxO3 = 0 and FoxO1 = 1 and Necl5 = 1 and CyclinD1 = 0 and CyclinA = 0 and CyclinB = 0 and Casp3 = 0 or FoxO3 = 0 and FoxO1 = 1 and Necl5 = 1 and CyclinD1 = 0 and CyclinA = 0 and CyclinB = 1 and Cdk1 = 0 and Casp3 = 0 or FoxO3 = 1 and FoxO1 = 0 and Necl5 = 0 and CyclinD1 = 0 and CyclinE = 0 and CyclinB = 0 and Casp3 = 0 or FoxO3 = 1 and FoxO1 = 0 and Necl5 = 0 and CyclinD1 = 0 and CyclinE = 0 and CyclinB = 1 and Cdk1 = 0 and Casp3 = 0 or FoxO3 = 1 and FoxO1 = 0 and Necl5 = 0 and CyclinD1 = 0 and CyclinE = 1 and CyclinA = 0 and CyclinB = 0 and Casp3 = 0 or FoxO3 = 1 and FoxO1 = 0 and Necl5 = 0 and CyclinD1 = 0 and CyclinE = 1 and CyclinA = 0 and CyclinB = 1 and Cdk1 = 0 and Casp3 = 0 or FoxO3 = 1 and FoxO1 = 0 and Necl5 = 1 and CyclinD1 = 0 and CyclinA = 0 and CyclinB = 0 and Casp3 = 0 or FoxO3 = 1 and FoxO1 = 0 and Necl5 = 1 and CyclinD1 = 0 and CyclinA = 0 and CyclinB = 1 and Cdk1 = 0 and Casp3 = 0 or FoxO3 = 1 and FoxO1 = 1 and Necl5 = 0 and CyclinD1 = 0 and CyclinB = 0 and Casp3 = 0 or FoxO3 = 1 and FoxO1 = 1 and Necl5 = 0 and CyclinD1 = 0 and CyclinB = 1 and Cdk1 = 0 and Casp3 = 0 or FoxO3 = 1 and FoxO1 = 1 and Necl5 = 1 and CyclinD1 = 0 and CyclinE = 0 and CyclinB = 0 and Casp3 = 0 or FoxO3 = 1 and FoxO1 = 1 and Necl5 = 1 and CyclinD1 = 0 and CyclinE = 0 and CyclinB = 1 and Cdk1 = 0 and Casp3 = 0 or FoxO3 = 1 and FoxO1 = 1 and Necl5 = 1 and CyclinD1 = 0 and CyclinE = 1 and CyclinA = 0 and CyclinB = 0 and Casp3 = 0 or FoxO3 = 1 and FoxO1 = 1 and Necl5 = 1 and CyclinD1 = 0 and CyclinE = 1 and CyclinA = 0 and CyclinB = 1 and Cdk1 = 0 and Casp3 = 0; otherwise 0
   inputs: FoxO3 (activates), FoxO1 (activates), Necl5 (inhibits), CyclinD1 (inhibits), CyclinE (inhibits), CyclinA (inhibits), CyclinB (inhibits), Cdk1 (inhibits), Casp3 (inhibits)
- Myc: level 1 if ERK = 0 and eIF4E = 0 and GSK3 = 0 and pRB = 0 and E2F1 = 1 or ERK = 0 and eIF4E = 1 and GSK3 = 0 and YAP = 0 and pRB = 0 and E2F1 = 1 or ERK = 0 and eIF4E = 1 and GSK3 = 0 and YAP = 1 or ERK = 0 and eIF4E = 1 and GSK3 = 1 and pRB = 0 and E2F1 = 1 or ERK = 1 and eIF4E = 0 and YAP = 0 and pRB = 0 and E2F1 = 1 or ERK = 1 and eIF4E = 0 and YAP = 1 or ERK = 1 and eIF4E = 1 and GSK3 = 0 or ERK = 1 and eIF4E = 1 and GSK3 = 1 and YAP = 0 and pRB = 0 and E2F1 = 1 or ERK = 1 and eIF4E = 1 and GSK3 = 1 and YAP = 1; otherwise 0
   inputs: ERK (activates), eIF4E (activates), GSK3 (inhibits), YAP (activates), pRB (inhibits), E2F1 (activates)
- CyclinD1: level 1 if GSK3 = 0 and YAP = 0 and p21 = 0 and Myc = 1 and E2F1 = 1 and CHK1 = 0 or GSK3 = 0 and YAP = 0 and p21 = 1 and pRB = 0 and Myc = 1 and E2F1 = 1 and CHK1 = 0 or GSK3 = 0 and YAP = 1 and p21 = 0 and Myc = 0 and E2F1 = 1 and CHK1 = 0 or GSK3 = 0 and YAP = 1 and p21 = 0 and Myc = 1 and CHK1 = 0 or GSK3 = 0 and YAP = 1 and p21 = 1 and pRB = 0 and Myc = 0 and CyclinD1 = 1 and E2F1 = 1 and CHK1 = 0 or GSK3 = 0 and YAP = 1 and p21 = 1 and pRB = 0 and Myc = 1 and E2F1 = 1 and CHK1 = 0 or GSK3 = 1 and YAP = 0 and p21 = 0 and Myc = 1 and E2F1 = 1 and CHK1 = 0 or GSK3 = 1 and YAP = 0 and p21 = 1 and pRB = 0 and Myc = 1 and CyclinD1 = 1 and E2F1 = 1 and CHK1 = 0 or GSK3 = 1 and YAP = 1 and p21 = 0 and Myc = 0 and CyclinD1 = 1 and E2F1 = 1 and CHK1 = 0 or GSK3 = 1 and YAP = 1 and p21 = 0 and Myc = 1 and CyclinD1 = 0 and E2F1 = 1 and CHK1 = 0 or GSK3 = 1 and YAP = 1 and p21 = 0 and Myc = 1 and CyclinD1 = 1 and CHK1 = 0 or GSK3 = 1 and YAP = 1 and p21 = 1 and pRB = 0 and Myc = 1 and CyclinD1 = 1 and E2F1 = 1 and CHK1 = 0; otherwise 0
   inputs: GSK3 (inhibits), YAP (activates), p21 (inhibits), pRB (inhibits), Myc (activates), CyclinD1 (activates), E2F1 (activates), CHK1 (inhibits)
- E2F1: level 1 if YAP = 0 and pRB = 0 and Myc = 1 and E2F1 = 1 and CyclinA = 0 and CAD = 0 or YAP = 1 and pRB = 0 and Myc = 0 and E2F1 = 1 and CyclinA = 0 and CAD = 0 or YAP = 1 and pRB = 0 and Myc = 1 and CyclinA = 0 and CAD = 0; otherwise 0
   inputs: YAP (activates), pRB (inhibits), Myc (activates), E2F1 (activates), CyclinA (inhibits), CAD (inhibits)
- CyclinE: level 1 if pRB = 0 and p27Kip1 = 0 and E2F1 = 1 and Cdc6 = 1 and Pre_RC = 1 and CHK1 = 0 and Casp3 = 0; otherwise 0
   inputs: pRB (inhibits), p27Kip1 (inhibits), E2F1 (activates), Cdc6 (activates), Pre_RC (activates), CHK1 (inhibits), Casp3 (inhibits)
- ORC: level 1 if E2F1 = 0 and Cdc6 = 1 and Cdt1 = 1 and Pre_RC = 1 or E2F1 = 1; otherwise 0
   inputs: E2F1 (activates), Cdc6 (activates), Cdt1 (activates), Pre_RC (activates)
- Cdc6: level 1 if E2F1 = 0 and ORC = 1 and Cdc6 = 1 and Cdt1 = 1 and Pre_RC = 1 and CyclinA = 0 and Casp3 = 0 or E2F1 = 0 and ORC = 1 and Cdc6 = 1 and Cdt1 = 1 and Pre_RC = 1 and CyclinA = 1 and f4N_DNA = 0 and Casp3 = 0 or E2F1 = 1 and ORC = 1 and Cdc6 = 0 and Plk1 = 0 and CyclinA = 0 and Casp3 = 0 or E2F1 = 1 and ORC = 1 and Cdc6 = 0 and Plk1 = 0 and CyclinA = 1 and f4N_DNA = 0 and Casp3 = 0 or E2F1 = 1 and ORC = 1 and Cdc6 = 1 and Cdt1 = 0 and Plk1 = 0 and CyclinA = 0 and Casp3 = 0 or E2F1 = 1 and ORC = 1 and Cdc6 = 1 and Cdt1 = 0 and Plk1 = 0 and CyclinA = 1 and f4N_DNA = 0 and Casp3 = 0 or E2F1 = 1 and ORC = 1 and Cdc6 = 1 and Cdt1 = 1 and Pre_RC = 0 and Plk1 = 0 and CyclinA = 0 and Casp3 = 0 or E2F1 = 1 and ORC = 1 and Cdc6 = 1 and Cdt1 = 1 and Pre_RC = 0 and Plk1 = 0 and CyclinA = 1 and f4N_DNA = 0 and Casp3 = 0 or E2F1 = 1 and ORC = 1 and Cdc6 = 1 and Cdt1 = 1 and Pre_RC = 1 and CyclinA = 0 and Casp3 = 0 or E2F1 = 1 and ORC = 1 and Cdc6 = 1 and Cdt1 = 1 and Pre_RC = 1 and CyclinA = 1 and f4N_DNA = 0 and Casp3 = 0; otherwise 0
   inputs: E2F1 (activates), ORC (activates), Cdc6 (activates), Cdt1 (activates), Pre_RC (activates), Plk1 (inhibits), CyclinA (inhibits), f4N_DNA (inhibits), Casp3 (inhibits)

This is Regan2022 - Mechanosensitive EMT model (SBML model, repository sybila/biodivine-boolean-models).

Publication: PMID 36968076

This file contains a 136-node modular Boolean network model of EMT triggered by biomechanical and growth signaling crosstalk, linked to a published network of epithelial contact inhibition, proliferation, and apoptosis (MODEL2006170001). This model reproduces the ability of the core EMT transcriptional network to maintain distinct epithelial, hybrid E/M and mesenchymal states, as well as EMT driven by mitogens such as EGF on stiff ECM. We also reproduce the observed lack of stepwise MET, in that our model's dynamics does not pass through the hybrid E/M state during MET. We show that in the absence of strong autocrine signals such as TGFβ (not included in this version), cells cannot maintain their mesenchymal state in the absence of mitogens, on softer matrices, or at high cell density. (part 1 of 2)